Relations of Homo sapiens ZMAT5 in Comparative Toxicogenomics Database, through Pathway Commons
This database curates links between chemicals and genes. Its gene-to-gene pairs are inferred by rule, often only because both genes are linked to the same chemical, so the cited papers may not show a direct effect.

ZMAT5 has its expression controlled by INS [PMID 28628672].
ZMAT5 is affected by 3-isobutyl-1-methyl-7H-xanthine [PMID 28628672]; CGP 52608 [PMID 28238834]; Copper [PMID 24690739]; Licochalcone B [PMID 33647349]; Resveratrol [PMID 23557933]; acrylamide [PMID 32763439]; aflatoxin B1 [PMID 27153756, 30157460]; atrazine [PMID 22378314, 25929836]; benzo[a]pyrene [PMID 30157460]; benzo[e]pyrene [PMID 30157460]; bisphenol F [PMID 28628672]; dexamethasone [PMID 28628672]; disulfiram [PMID 24690739]; doxorubicin [PMID 29803840]; indometacin [PMID 28628672]; methapyrilene [PMID 30157460]; paracetamol [PMID 26690555]; ribonucleotide.
ZMAT5 is in a complex with RORA.